MNXR179714: zeta-carotene desaturase (ZDS1) / carotene 7,8-desaturase

Reaction: H2 (MNXM1108018) + all-trans-neurosporene (MNXM1370532) = zeta-Carotene (MNXM726186)
Not balanced or not checked.
Compounds:
- H2 (MNXM1108018; chebi:18276), H2, charge 0, SMILES [H][H]
- all-trans-neurosporene (MNXM1370532; chebi:16833), C40H58, charge 0, SMILES CC(C)=CCC/C(C)=C/C=C/C(C)=C/C=C/C(C)=C/C=C/C=C(C)/C=C/C=C(\C)CC/C=C(\C)CCC=C(C)C
- zeta-Carotene (MNXM726186; seedM:cpd29834)
EC numbers: 1.14.99.30 (Transferred entry: 1.3.5.6)

The same reaction in each source database:
- ModelSEED rxn31262 (zeta-carotene desaturase (ZDS1) / carotene 7,8-desaturase; R_R04798_c): zeta-Carotene = Neurosporene + H2
